MNXR147800: reaction in the MetaNetX namespace

Reaction: CO2 (MNXM13) + H(+) (MNXM1) + (2E,4Z)-2-hydroxy-6-oxohexa-2,4-dienoate (MNXM726700) = 3-Carboxy-2-hydroxymuconate semialdehyde (MNXM734552)
Mass and charge balanced.
Compounds:
- CO2 (MNXM13; chebi:16526), CO2, charge 0, SMILES O=C=O
- H(+) (MNXM1; mnx:PROTON), H, charge 1, SMILES [H+]
- (2E,4Z)-2-hydroxy-6-oxohexa-2,4-dienoate (MNXM726700; chebi:66943), C6H5O4, charge -1, SMILES O=C/C=C\C=C(\O)C(=O)[O-]
- 3-Carboxy-2-hydroxymuconate semialdehyde (MNXM734552; keggC:C04480), C7H6O6, charge 0, SMILES O=C/C=C\C(C(=O)O)=C(\O)C(=O)O
EC numbers: 4.1.1.-

The same reaction in each source database:
- KEGG R02763: 2-Hydroxymuconate semialdehyde + CO2 <=> 3-Carboxy-2-hydroxymuconate semialdehyde
